Equation: glycerol 2-phosphate + H2O = glycerol + phosphate
Left side:
- glycerol 2-phosphate [glycerol 2-phosphate(2−)]: CHEBI:58083; formula C3H7O6P, charge -2; SMILES O=P([O-])([O-])OC(CO)CO
- H2O [water]: CHEBI:15377; formula H2O, charge 0; SMILES O
Right side:
- glycerol: CHEBI:17754; formula C3H8O3, charge 0; SMILES OCC(O)CO
- phosphate [hydrogenphosphate]: CHEBI:43474; formula HO4P, charge -2; SMILES O=P([O-])([O-])O
Reaction SMILES (left to right): O=P([O-])([O-])OC(CO)CO.[H]O[H]>>OCC(O)CO.O=P([O-])([O-])O
Status: approved, chemically balanced.

Enzymes curated in Swiss-Prot (10 proteins, 8 organisms):
- Homo sapiens (Human): IMPA2 (O14732; physiological direction left-to-right; experimental; PMID:17068342); IMPA1 (P29218; physiological direction left-to-right; experimental; PMID:17068342)
- Mycobacterium tuberculosis (strain ATCC 25618 / H37Rv): Rv1692 (O33194; experimental; PMID:23801751)
- Bos taurus (Bovine): IMPA1 (P20456; physiological direction left-to-right; by similarity)
- Mus musculus (Mouse): Impa1 (O55023; physiological direction left-to-right; by similarity); Impa2 (Q91UZ5; physiological direction left-to-right; by similarity)
- Pongo abelii (Sumatran orangutan) (Pongo pygmaeus abelii): IMPA1 (Q5R4X0; physiological direction left-to-right; by similarity)
- Rattus norvegicus (Rat): Impa1 (P97697; physiological direction left-to-right; by similarity)
- Sus scrofa (Pig): IMPA1 (O77591; physiological direction left-to-right; by similarity)
- Xenopus laevis (African clawed frog): impa1 (P29219; physiological direction left-to-right; by similarity)

Literature: PMID:13405892

Enzyme classification: EC 3.1.3.19, glycerol-2-phosphatase
Gene Ontology function: GO:0047954 glycerol-2-phosphatase activity
Cross-references: EcoCyc GLYCEROL-2-PHOSPHATASE-RXN; MetaCyc GLYCEROL-2-PHOSPHATASE-RXN; KEGG R01043
Rhea entry RHEA:13105.
